Type: protein
Organism: Homo sapiens

Curated causal relations that act on it:
- CENPX (Centromere protein X) up-regulates [this protein] by binding.
  Evidence (PMID 20347429; Homo sapiens): We also provide biochemical evidence that mhf1 and mhf2 assemble into a heterodimer that binds dna and enhances the dna branch migration activity of [this protein]. These findings reveal critical roles of the mhf1-mhf2 dimer in dna damage repair and genome maintenance through [this protein].

Regulated entity: FANCM
Identifier: Q8IYD8
Protein name: Fanconi anemia group M protein